tyrZ
Bacillus subtilis 168, DBTBS 4.1

Genes
Genes Synonyms Direction Genome position Function COG ID
tyrZ tyrT + 3947158..3948399 COG0162J

Operon evidence: Genome analysis
Reference: Henkin TM, et al. (1992), Presecan E, et al. (1997)
Comments: Transcriptional readthrough is presumed to occur at the stem-loop upstream of tyrZ if uncharged tyrosine tRNA (TrnD-Tyr) binds to the T-box motif in the nascent mRNA transcript. The tRNA anticodon binds to the UAC codon in the sequence AAUUACCUC in the tyrZ leader mRNA.

Promoters

Binding factor Regulation Location Absolute position Binding seq.(cis-element) Experimental evidence
TrnD-Tyr Positive ND 3947078..3947094 ACCAGGGTGGTACCGCG Henkin TM, et al. (1992): HM
TrnSL-Tyr1 Positive ND 3947078..3947094 ACCAGGGTGGTACCGCG Henkin TM, et al. (1992): HM

Terminator

Terminator sequence Absolute position Position from stop codon Free energy [kcal/mol] Downstream of
TACCGCGTGCATTGAGCCACGTCCCTTATTGGGATGGGCTCTTTTTTGTGTTTGTA
             >>>>>>>>>>>>     <<<<<<<<<<<
3947101..3947128
-1298..-1271
-20.1
tyrZ
CGAAACGCTTATGACCCTTCATTCATAAGCGTTTTTTTGCAGGTAT
     >>>>>>>>>        <<<<<<<<<
3948415..3948440
16..41
-12.9
tyrZ
